(4R)-4-hydroxypentanoyl-CoA + ATP = (4R)-4-phosphopentanoyl-CoA + ADP + H(+)
Rhea reaction RHEA:87143

Left side:
- (4R)-4-hydroxypentanoyl-CoA [(4R)-hydroxypentanoyl-CoA(4−)]: CHEBI:747826; formula C26H40N7O18P3S, charge -4
- ATP [ATP(4−)]: CHEBI:30616; formula C10H12N5O13P3, charge -4; SMILES Nc1ncnc2c1ncn2[C@@H]1O[C@H](COP(=O)([O-])OP(=O)([O-])OP(=O)([O-])[O-])[C@@H](O)[C@H]1O
Right side:
- (4R)-4-phosphopentanoyl-CoA [(4R)-phosphopentanoyl-CoA(6−)]: CHEBI:747828; formula C26H39N7O21P4S, charge -6
- ADP [ADP(3−)]: CHEBI:456216; formula C10H12N5O10P2, charge -3; SMILES Nc1ncnc2c1ncn2[C@@H]1O[C@H](COP(=O)([O-])OP(=O)([O-])[O-])[C@@H](O)[C@H]1O
- H(+) [hydron]: CHEBI:15378; formula H, charge 1; SMILES [H+]
Reaction SMILES (left to right): CC(O)CCC(=O)SCCNC(=O)CCNC(=O)[C@H](O)C(C)(C)COP(=O)([O-])OP(=O)([O-])OC[C@H]1O[C@@H](N2C=NC3=C2N=CN=C3N)[C@H](O)[C@@H]1OP(=O)([O-])[O-].NC1=NC=NC2=C1N=CN2[C@@H]1O[C@H](COP(=O)([O-])OP(=O)([O-])OP(=O)([O-])[O-])[C@@H](O)[C@H]1O>>CC(CCC(=O)SCCNC(=O)CCNC(=O)[C@H](O)C(C)(C)COP(=O)([O-])OP(=O)([O-])OC[C@H]1O[C@@H](N2C=NC3=C2N=CN=C3N)[C@H](O)[C@@H]1OP(=O)([O-])[O-])OP(=O)([O-])[O-].NC1=NC=NC2=C1N=CN2[C@@H]1O[C@H](COP(=O)([O-])OP(=O)([O-])[O-])[C@@H](O)[C@H]1O.[H+]
Status: approved, chemically balanced.
Cross-references: MetaCyc RXN-19187

Enzymes curated in Swiss-Prot (2 proteins, 2 organisms):
- Mus musculus (Mouse): Acad10, Acyl-CoA dehydrogenase family member 10 (Q8K370; physiological direction left-to-right; experimental; PMID:40537578)
- Homo sapiens (Human): ACAD10, Acyl-CoA dehydrogenase family member 10 (Q6JQN1; physiological direction left-to-right; by similarity)

Literature: PMID:40537578
